MNXR156585: Lipopolysaccharide with a very long O-antigenconsisting of 15 repeat unitsgroup O:9 46 export

Reaction: Lipopolysaccharide O:9 46: Lipid A - [Undecaprenyl-diphosphate-galactose-(alpha 1->3)-rhamnose-(alpha 1->4)-mannose-(alpha1->3)-tyvelose] 100 (MNXM1092208) [side 1] = Lipopolysaccharide O:9 46: Lipid A - [Undecaprenyl-diphosphate-galactose-(alpha 1->3)-rhamnose-(alpha 1->4)-mannose-(alpha1->3)-tyvelose] 100 (MNXM1092208) [side 2]
Mass and charge balanced. Transport between compartments.
Compounds:
- Lipopolysaccharide O:9 46: Lipid A - [Undecaprenyl-diphosphate-galactose-(alpha 1->3)-rhamnose-(alpha 1->4)-mannose-(alpha1->3)-tyvelose] 100 (MNXM1092208; biggM:LPS9_46_VL)

The same reaction in each source database:
- BiGG EX_LPS9_46_VL_e (Lipopolysaccharide with a very long O-antigenconsisting of 15 repeat unitsgroup O:9 46 export): Lipopolysaccharide O:9 46: Lipid A - [Undecaprenyl-diphosphate-galactose-(alpha 1->3)-rhamnose-(alpha 1->4)-mannose-(alpha1->3)-tyvelose] 100 [model boundary] = Lipopolysaccharide O:9 46: Lipid A - [Undecaprenyl-diphosphate-galactose-(alpha 1->3)-rhamnose-(alpha 1->4)-mannose-(alpha1->3)-tyvelose] 100 [extracellular]
- BiGG LPS9_46TVL (Lipopolysaccharide with very long O-antigen consisting of 100 repeat units group O:9 46 lpt translocase via ATP binding cassette): Lipopolysaccharide O:9 46: Lipid A - [Undecaprenyl-diphosphate-galactose-(alpha 1->3)-rhamnose-(alpha 1->4)-mannose-(alpha1->3)-tyvelose] 100 [extracellular] = Lipopolysaccharide O:9 46: Lipid A - [Undecaprenyl-diphosphate-galactose-(alpha 1->3)-rhamnose-(alpha 1->4)-mannose-(alpha1->3)-tyvelose] 100 [periplasm]
